Organism: Yersinia pestis bv. Antiqua (strain Nepal516)

Sub-pathway: D-fructose 6-phosphate from N-acetylneuraminate
Step 2 of 5: N-acetylmannosamine kinase, gene nanK (YPN_1364), UniProt Q1CJY6, EC 2.7.1.60
  an N-acyl-D-mannosamine + ATP = an N-acyl-D-mannosamine 6-phosphate + ADP + H(+) [RHEA:23832]
  Evidence for the pathway: by sequence model
Step 3 of 5: N-acetylmannosamine-6-phosphate 2-epimerase, gene nanE (YPN_1362), UniProt Q1CJY8, EC 5.1.3.9
  an N-acyl-D-mannosamine 6-phosphate => an N-acyl-D-glucosamine 6-phosphate [RHEA:23932]
  aldehydo-N-acetyl-D-mannosamine 6-phosphate => N-acetyl-D-glucosamine 6-phosphate [RHEA:25257]
  Evidence for the pathway: by sequence model
Step 5 of 5: Glucosamine-6-phosphate deaminase, gene nagB (YPN_1113), UniProt Q1CKN7, EC 3.5.99.6
  alpha-D-glucosamine 6-phosphate + H2O = beta-D-fructose 6-phosphate + NH4(+) [RHEA:12172]
  Regulation: Allosterically activated by N-acetylglucosamine 6-phosphate (GlcNAc6P).
  Evidence for the pathway: by sequence model

Pathway: N-acetylneuraminate degradation (amino-sugar metabolism) in Yersinia pestis bv. Antiqua (strain Nepal516).
